Pathway figure: Proposed Multicompartmental Degradative Pathway of L-lysineL-Lysine degradation is initiated by either peroxisomal Alpha-deamination (pipecolate pathway) or mitochondrial E-deamination (saccharopine pathway)
Paper: DHTKD1 Mutations Cause 2-Aminoadipic and 2-Oxoadipic Aciduria. Katharina Danhauser, et al. Am J Hum Genet. 2012 Dec 7;91(6):1082-1087. PMC3516599, F1
Possible Homo sapiens genes, matched automatically to the figure's text: AASS, PIPOX, AASDH, AADAT, DHTKD1, GCDH

Caption: Proposed Multicompartmental Degradative Pathway of L-lysineL-Lysine degradation is initiated by either peroxisomal α-deamination (pipecolate pathway) or mitochondrial ε-deamination (saccharopine pathway). Both pathways converge in 2-aminoadipate semialdehyde, which is subsequently metabolized to 2-aminoadipate and 2-oxoadipate. Our data strongly indicate that DHTKD1 is part of a 2-oxoglutarate-dehydrogenase-complex (OGDHc)-like enzyme and is involved in the decarboxylation of 2-oxoadipate to glutaryl-CoA. A minor route for this reaction via the tricarboxylic-acid (TCA)-cycle enzyme OGDHc might exist but does not compensate for the lack of DHTKD1. Succinyl-CoA and glutaryl-CoA are known to inhibit OGDHc (not shown). DTHKD1 might be an interesting drug target for glutaric aciduria type I, which is caused by inherited deficiency of glutaryl-CoA dehydrogenase (GCDH). MIM numbers of inherited diseases of the lysine degradative pathway are provided (e.g., MIM 245130 for 2-aminoadipic and 2-oxoadipic aciduria). Dotted lines indicate multiple enzymatic steps. The following abbreviations are used: AADAT, 2-aminoadipate transaminase; AASDH, 2-aminoadipate-6-semialdehyde dehydrogenase; AASS, 2-aminoadipate-6-semialdehyde synthetase; DHTKD1, proposed E1 subunit of an OGDHc-like complex; and PIPOX, pipecolate oxidase. Mitochondrial transporters are not shown in this figure.
